# VBP1
Organism: Homo sapiens
Identifier: P61758
Protein name: Prefoldin subunit 3

Regulation collected from pathway and interaction resources:
1. MAP3K3 (Mitogen-activated protein kinase kinase kinase 3) acts on VBP1 [PhosphoPoint, SPIKE; PMID 14743216, 17145710]
2. Binding partners, no direction known: MSH4 [HPRD, Lit-BM-17; PMID 12591739, 23964080]; PFDN2 [HINT, HPRD, HuRI, IntAct; PMID 30955883, 33961781, 36493755, 14634002, 32296183, 32814053]; PFDN4 [HINT, HuRI, IntAct; PMID 30955883, 33961781, 36493755, 25416956, 32296183]; PFDN5 [HINT, HuRI, IntAct; PMID 30955883, 33961781, 36493755, 32296183]; UBL7 [HINT, HuRI, IntAct; PMID 33961781, 25416956, 32296183]; VHL [HINT, HPRD, Lit-BM-17; PMID 12169691, 8674032, 23964080]

Intercellular roles and location: intracellular